Caption: Activation of BDNF-dependent pro-survival pathway by fucosterol. TrkB/PI3K/Akt and TrkB/ERK signaling pathways are involved in neuroprotection.
Paper: Prospects of Marine Sterols against Pathobiology of Alzheimer’s Disease: Pharmacological Insights and Technological Advances. Md. Ataur Rahman, et al. Mar Drugs. 2021 Mar;19(3):167. PMC8003995, Figure 4
Pathway figure: Activation of BDNF-dependent pro-survival pathway by fucosterol
